Caption: Schematic representation of the Nrf2 signaling pathway activated by sulforaphane (SFN). SFN stimulates MAPK, PKC, and PI3K/AKT pathways, leading to the release and phosphorylation of Nrf2 from Keap1. Phosphorylated Nrf2 translocates to the nucleus, where it binds to Maf and the antioxidant response element (ARE), inducing transcription of Phase II antioxidant and detoxification enzymes (NQO-1, HO-1, GSTs, Trx, PRDX1). The pathway also modulates oxidative stress and apoptosis. SFN additionally affects epigenetic regulators (DNMTs and HDACs). Arrow styles indicate different types of interactions
Paper: Sulforaphane-Activated Functional Nucleic Acids for Cancer Therapy: Mechanisms, Delivery Strategies, and Nanomedicine Advances. Mukesh Kumar, et al. Int J Mol Sci. 2026 May;27(9). PMC13163298, F5
Pathway figure: Nrf2 signaling pathway activated by sulforaphane (SFN)
